RCN1: pathway-derived functional interactions
Reactome functional interaction network. Organism: Homo sapiens.

RCN1 acts on and is acted on by [activation, catalysis, same complex, shared input] FAM20C.
RCN1 is acted on by [activation] FAM20A.